4-hydroxy-6-pentadecylpyran-2-one, 4-hydroxy-6-(2-oxoheptadecyl)pyran-2-one, Adipostatin A biosynthetic gene cluster from Candidatus Entotheonella sp. (MIBiG BGC0002332)

Organism: Candidatus Entotheonella sp. (NCBI taxon 2066855)
Biosynthetic class: PKS, Type III (ketide length 4)
Locus: MK988560.1. Evidence linking the locus to the compound: Heterologous expression
Annotation: completeness unknown, quality questionable.

Compounds
- 4-hydroxy-6-pentadecylpyran-2-one: also called palmitoyl triketide pyrone; C20H34O3, 322.2508 Da; class Fatty acid derivate, Lactone; SMILES O=C1C=C(O)C=C(CCCCCCCCCCCCCCC)O1; structure evidence: NMR [doi:10.1002/cbic.201900352]; database ids pubchem:54698088
- 4-hydroxy-6-(2-oxoheptadecyl)pyran-2-one: also called palmitoyl tetraketide pyrone; C22H36O4, 364.2614 Da; class Fatty acid derivate, Lactone; SMILES O=C1C=C(O)C=C(CC(CCCCCCCCCCCCCCC)=O)O1; structure evidence: MS/MS [doi:10.1002/cbic.201900352]; database ids pubchem:86583423
- Adipostatin A: also called 5-pentadecylbenzene-1,3-diol, Cardol, 5-Pentadecylresorcinol; C21H36O2, 320.2715 Da; class Alkylresorcinol/phloroglucinol polyketide, Fatty acid derivate; SMILES CCCCCCCCCCCCCCCC1=CC(=CC(=C1)O)O; structure evidence: Experimental values match with authentic standard [doi:10.1002/cbic.201900352]; database ids npatlas:NPA008167

Genes, in cluster order
- QEO32858.1: hypothetical protein
- QEO32859.1: hypothetical protein
- QEO32860.1: hypothetical protein. predicted role: biosynthetic, additional
- QEO32861.1: hypothetical protein. predicted role: biosynthetic, additional; domains Abhydrolase_6, PF00561
- QEO32862.1: hypothetical protein
- QEO32863.1: hypothetical protein
- QEO32864.1: hypothetical protein
- cepA (QEO32865.1): type III polyketide synthase. predicted role: biosynthetic; domains Chal_sti_synt_N, Chal_sti_synt_C
- QEO32866.1: hypothetical protein
- QEO32867.1: hypothetical protein
- QEO32868.1: hypothetical protein

References: PMID 31430416, doi:10.1002/cbic.201900352